nalC regulon
Pseudomonas aeruginosa PAO1, Abasy Atlas

Regulator gene: PA3721, transcriptional regulator

Repressed targets (2):
- armR (PA3719), MexR antirepressor ArmR: strong evidence
- mexA (PA0425), resistance-nodulation-cell division (RND) multidrug efflux membrane fusion protein MexA: strong evidence
